Organism: Clostridium perfringens (strain 13 / Type A)

Member: Glucose-6-phosphate isomerase, gene pgi (CPE2267), UniProt Q8XI54, EC 5.3.1.9
  alpha-D-glucose 6-phosphate = beta-D-fructose 6-phosphate [RHEA:11816]
  Location: Cytoplasm
  Function: Catalyzes the reversible isomerization of glucose-6-phosphate to fructose-6-phosphate.
  Evidence for the pathway: by sequence model
Member: Triosephosphate isomerase, gene tpiA (CPE1302), UniProt Q8XKU1, EC 5.3.1.1
  D-glyceraldehyde 3-phosphate = dihydroxyacetone phosphate [RHEA:18585] PMID:26206330
  Location: Cytoplasm
  Function: Involved in the gluconeogenesis. Catalyzes stereospecifically the conversion of dihydroxyacetone phosphate (DHAP) to D-glyceraldehyde-3-phosphate (G3P).
  Evidence for the pathway: by sequence model

Pathway: gluconeogenesis (carbohydrate biosynthesis) in Clostridium perfringens (strain 13 / Type A).
